NME1 (Homo sapiens): relations recorded in HumanCyc
The pairs below are inferred automatically from reactions and complexes. Any citations are for those, not for the pair itself.

NME1 catalyses a step that follows the step catalysed by A4GALT [PMID 9924799, 10747952, 10748143, 11896312]; ABO [PMID 2121736, 9924799]; AK3 [PMID 9924799]; AK4 [PMID 9924799]; ALG13 [PMID 9924799]; ALG5 [PMID 8280060, 9924799, 10359825]; ATP5F1A [PMID 9924799, 12110673]; ATP5F1B [PMID 9924799, 12110673]; ATP5F1C [PMID 9924799, 12110673]; ATP5F1D [PMID 9924799, 12110673]; ATP5F1E [PMID 9924799, 12110673]; ATP5MC1 [PMID 9924799, 12110673]; ATP5MC2 [PMID 9924799, 12110673]; ATP5MC3 [PMID 9924799, 12110673]; ATP5ME [PMID 9924799, 12110673]; ATP5MF [PMID 9924799, 12110673]; ATP5MG [PMID 9924799, 12110673]; ATP5PB [PMID 9924799, 12110673]; ATP5PD [PMID 9924799, 12110673]; ATP5PF [PMID 9924799, 12110673]; ATP5PO [PMID 9924799, 12110673]; ATP6V0A1 [PMID 9572882, 9916796, 9924799, 10224039, 10888887, 12628346 and 3 more]; ATP6V0B [PMID 9572882, 9916796, 9924799, 10224039, 10888887, 12628346 and 3 more]; ATP6V0C [PMID 9572882, 9916796, 9924799, 10224039, 10888887, 12628346 and 3 more]; ATP6V0D1 [PMID 9572882, 9916796, 9924799, 10224039, 10888887, 12628346 and 3 more].
NME1 catalyses a step that follows the step catalysed by ATP6V0E1 [PMID 9572882, 9916796, 9924799, 10224039, 10888887, 12628346 and 3 more]; ATP6V1A [PMID 9572882, 9916796, 9924799, 10224039, 10888887, 12628346 and 3 more]; ATP6V1B2 [PMID 9572882, 9916796, 9924799, 10224039, 10888887, 12628346 and 3 more]; ATP6V1C1 [PMID 9572882, 9916796, 9924799, 10224039, 10888887, 12628346 and 3 more]; ATP6V1D [PMID 9572882, 9916796, 9924799, 10224039, 10888887, 12628346 and 3 more]; ATP6V1E1 [PMID 9572882, 9916796, 9924799, 10224039, 10888887, 12628346 and 3 more]; ATP6V1F [PMID 9572882, 9916796, 9924799, 10224039, 10888887, 12628346 and 3 more]; ATP6V1G1 [PMID 9572882, 9916796, 9924799, 10224039, 10888887, 12628346 and 3 more]; ATP6V1H [PMID 9572882, 9916796, 9924799, 10224039, 10888887, 12628346 and 3 more]; ATPAF1 [PMID 9924799, 12110673]; ATPAF2 [PMID 9924799, 12110673]; B3GALNT1 [PMID 9924799, 10993897, 12023287]; B3GALT1 [PMID 9582303, 9924799]; B3GALT4 [PMID 1606358, 9312075, 9924799, 21519903]; B3GALT5 [PMID 3349045, 9924799, 10212226, 10837462]; B3GNT2 [PMID 9892646, 9924799, 35508452]; B3GNT5 [PMID 9924799, 11283017]; B4GALNT1 [PMID 1601877, 1606358, 7961890, 9924799]; B4GALNT3 [PMID 9924799]; B4GALNT4 [PMID 9924799]; B4GALT1 [PMID 9857011, 9924799, 11947697, 12763019]; B4GALT2 [PMID 9405390, 9924799]; B4GALT3 [PMID 9405390, 9924799]; B4GALT4 [PMID 9792633, 9924799, 35508452]; B4GALT5 [PMID 9924799].
NME1 catalyses a step that follows the step catalysed by B4GALT6 [PMID 9924799, 10320813]; CDK11A [PMID 9924799]; DNM1 [PMID 9924799]; DNM1L [PMID 9924799]; DNM2 [PMID 9924799]; DNM3 [PMID 9924799]; DOLK [PMID 9924799]; EXT1 [PMID 9620772, 9756849, 9924799]; EXT2 [PMID 9620772, 9756849, 9924799]; GALNT1 [PMID 7592619, 8690719, 9924799]; GALNT10 [PMID 9924799]; GALNT11 [PMID 9924799]; GALNT12 [PMID 9924799]; GALNT13 [PMID 9924799]; GALNT14 [PMID 9924799]; GALNT15 [PMID 9924799]; GALNT16 [PMID 9924799]; GALNT17 [PMID 9924799]; GALNT18 [PMID 9924799]; GALNT2 [PMID 9924799]; GALNT3 [PMID 9924799]; GALNT4 [PMID 9924799]; GALNT5 [PMID 9924799]; GALNT6 [PMID 9924799]; GALNT7 [PMID 9924799].
NME1 catalyses a step that follows the step catalysed by GALNT8 [PMID 9924799]; GALNT9 [PMID 9924799]; GALNTL6 [PMID 9924799]; GBGT1 [PMID 9924799, 23255552]; GCNT2 [PMID 8449405, 9924799, 11739194]; GCNT3 [PMID 9915862, 9924799, 35508452]; GNE [PMID 9924799, 10330343, 10431835]; HAS1 [PMID 9924799]; HAS2 [PMID 8651928, 8798477, 8798544, 9083017, 9924799, 12512858]; HAS3 [PMID 8651928, 8798477, 8798544, 9083017, 9924799, 12512858]; LALBA [PMID 9924799, 11947697]; LSG1 [PMID 9924799]; MT-ATP6 [PMID 9924799, 12110673]; MT-ATP8 [PMID 9924799, 12110673]; MTG1 [PMID 9924799]; NTPCR [PMID 9924799, 17291528]; NUDT10 [PMID 9924799, 12121577]; NUDT11 [PMID 9924799, 12121577]; NUDT5 [PMID 9924799, 27257257]; OGT [PMID 2137449, 9924799]; PIGA [PMID 7680492, 8193350, 8407896, 8806613, 9325057, 9463366 and 6 more]; PIGC [PMID 7680492, 8193350, 8407896, 8806613, 9325057, 9463366 and 6 more]; PIGH [PMID 7680492, 8193350, 8407896, 8806613, 9325057, 9463366 and 6 more]; PIGP [PMID 7680492, 8193350, 8407896, 8806613, 9325057, 9463366 and 6 more]; PIGQ [PMID 7680492, 8193350, 8407896, 8806613, 9325057, 9463366 and 6 more].
NME1 catalyses a step that follows the step catalysed by PIGY [PMID 9924799]; PKLR [PMID 3126495, 8967971, 9924799, 10585400]; PKM [PMID 1854723, 8967971, 9924799, 10585400]; UGCG [PMID 8643456, 9924799]; UGT1A4 [PMID 1898728, 9924799, 12433823, 14570768]; UGT1A8 [PMID 9924799, 17875670]; UGT2B11 [PMID 1352209, 2249376, 8301571, 9924799, 12433823, 14570768 and 1 more]; UGT8 [PMID 9125199, 9924799, 25519837]; VDAC1 [PMID 9924799]; VDAC2 [PMID 9924799]; VDAC3 [PMID 9924799]; VPS9D1 [PMID 9924799, 12110673].
NME1 catalyses a step that precedes the step catalysed by ADPGK [PMID 9924799]; ATP5F1A [PMID 9924799, 12110673]; ATP5F1B [PMID 9924799, 12110673]; ATP5F1C [PMID 9924799, 12110673]; ATP5F1D [PMID 9924799, 12110673]; ATP5F1E [PMID 9924799, 12110673]; ATP5MC1 [PMID 9924799, 12110673]; ATP5MC2 [PMID 9924799, 12110673]; ATP5MC3 [PMID 9924799, 12110673]; ATP5ME [PMID 9924799, 12110673]; ATP5MF [PMID 9924799, 12110673]; ATP5MG [PMID 9924799, 12110673]; ATP5PB [PMID 9924799, 12110673]; ATP5PD [PMID 9924799, 12110673]; ATP5PF [PMID 9924799, 12110673]; ATP5PO [PMID 9924799, 12110673]; ATP6V0A1 [PMID 9572882, 9916796, 9924799, 10224039, 10888887, 12628346 and 3 more]; ATP6V0B [PMID 9572882, 9916796, 9924799, 10224039, 10888887, 12628346 and 3 more]; ATP6V0C [PMID 9572882, 9916796, 9924799, 10224039, 10888887, 12628346 and 3 more]; ATP6V0D1 [PMID 9572882, 9916796, 9924799, 10224039, 10888887, 12628346 and 3 more]; ATP6V0E1 [PMID 9572882, 9916796, 9924799, 10224039, 10888887, 12628346 and 3 more]; ATP6V1A [PMID 9572882, 9916796, 9924799, 10224039, 10888887, 12628346 and 3 more]; ATP6V1B2 [PMID 9572882, 9916796, 9924799, 10224039, 10888887, 12628346 and 3 more]; ATP6V1C1 [PMID 9572882, 9916796, 9924799, 10224039, 10888887, 12628346 and 3 more]; ATP6V1D [PMID 9572882, 9916796, 9924799, 10224039, 10888887, 12628346 and 3 more].
NME1 catalyses a step that precedes the step catalysed by ATP6V1E1 [PMID 9572882, 9916796, 9924799, 10224039, 10888887, 12628346 and 3 more]; ATP6V1F [PMID 9572882, 9916796, 9924799, 10224039, 10888887, 12628346 and 3 more]; ATP6V1G1 [PMID 9572882, 9916796, 9924799, 10224039, 10888887, 12628346 and 3 more]; ATP6V1H [PMID 9572882, 9916796, 9924799, 10224039, 10888887, 12628346 and 3 more]; ATPAF1 [PMID 9924799, 12110673]; ATPAF2 [PMID 9924799, 12110673]; CANT1 [PMID 9924799]; CDS1 [PMID 9115637, 9924799]; CDS2 [PMID 9889000, 9924799]; CGAS [PMID 9924799, 30007416]; CMAS [PMID 7050910, 9689047, 9924799]; CRPPA [PMID 9924799, 26923585]; DCTPP1 [PMID 9924799]; DNM1 [PMID 9924799]; DNM1L [PMID 9924799]; DNM2 [PMID 9924799]; DNM3 [PMID 9924799]; DOLK [PMID 9924799]; ENPP1 [PMID 1315502, 2211644, 7830796, 9924799, 11771660, 12126783 and 2 more]; ENPP3 [PMID 9344668, 9924799, 10524196, 11342463]; ENTPD1 [PMID 31912, 237878, 1968061, 3511062, 4380255, 8529670 and 6 more]; ENTPD2 [PMID 31912, 237878, 1968061, 3511062, 4380255, 8981046 and 5 more]; ENTPD3 [PMID 31912, 237878, 1968061, 3511062, 4380255, 8981046 and 4 more]; ENTPD8 [PMID 31912, 237878, 1968061, 3511062, 4380255, 8981046 and 4 more]; GCH1 [PMID 2500984, 8068008, 9924799].
NME1 catalyses a step that precedes the step catalysed by GUCY1A1 [PMID 1352257, 7601467, 7761400, 7777544, 7954658, 8838319 and 9 more]; GUCY1A2 [PMID 1352257, 7601467, 7761400, 7777544, 7954658, 8838319 and 9 more]; GUCY1B1 [PMID 1352257, 7601467, 7761400, 7777544, 7954658, 8838319 and 9 more]; GUCY1B2 [PMID 1352257, 7601467, 7761400, 7777544, 7954658, 8838319 and 9 more]; GUCY2C [PMID 1352257, 7601467, 7761400, 7777544, 7954658, 8838319 and 9 more]; GUCY2D [PMID 1352257, 7601467, 7761400, 7777544, 7954658, 8838319 and 9 more]; GUCY2F [PMID 1352257, 7601467, 7761400, 7777544, 7954658, 8838319 and 9 more]; ITPA [PMID 7050910, 8626464, 9924799, 10727395, 11278832, 12606760 and 3 more]; LSG1 [PMID 9924799]; MT-ATP6 [PMID 9924799, 12110673]; MT-ATP8 [PMID 9924799, 12110673]; MTG1 [PMID 9924799]; NPR1 [PMID 1352257, 7601467, 7761400, 7777544, 7954658, 8838319 and 9 more]; NPR2 [PMID 9924799]; NTPCR [PMID 9924799, 17291528]; PCNA [PMID 9889000, 9924799]; PCYT1A [PMID 7918629, 9924799]; PCYT1B [PMID 9924799]; PCYT2 [PMID 9083101, 9924799]; PKLR [PMID 3126495, 8967971, 9924799, 10585400]; PKM [PMID 1854723, 8967971, 9924799, 10585400]; PPCS [PMID 9924799, 11923312]; PROKR2 [PMID 9889000, 9924799]; TMEM230 [PMID 9889000, 9924799]; UAP1 [PMID 8025165, 9603950, 9924799].
NME1 catalyses a step that precedes the step catalysed by UGP2 [PMID 8631325, 9119383, 9924799]; VPS9D1 [PMID 9924799, 12110673].
NME1 controls consumption of nucleoside 5'-diphosphate(3-) [PMID 9924799, 11277919].
NME1 controls production of nucleoside 5'-triphoshate [PMID 9924799].